Organism: Mus musculus

Receptors in cell-cell communication lists:
Tnfrsf21 (Tumor necrosis factor receptor superfamily member 21): listed by Baccin 2020; secreted ligand; curators' verdict: correct; PMID 19225519

Ligand: App+Bace1